MNXR109289: R05043

Reaction: 11-cis-Dehydroretinal = all-trans-3,4-didehydroretinal
Mass and charge balanced.
Compounds:
- 11-cis-Dehydroretinal (MNXM33105; keggC:C05919), C20H26O, charge 0, SMILES CC1=C(/C=C/C(C)=C/C=C\C(C)=C\C=O)C(C)(C)CC=C1
- all-trans-3,4-didehydroretinal (MNXM738227; chebi:28537), C20H26O, charge 0, SMILES CC1=C(/C=C/C(C)=C/C=C/C(C)=C/C=O)C(C)(C)CC=C1

The same reaction in each source database:
- KEGG R05043: all-trans-Dehydroretinal <=> 11-cis-Dehydroretinal
- ModelSEED rxn03416 (R05043): Retinene 2 = 11-cis-Dehydroretinal
